TBX2 (T-box transcription factor 2)
Homo sapiens, OmniPath curated transcription factor targets

Targets, with the resources that list them (2):
- CDKN1A (cyclin dependent kinase inhibitor 1A): CollecTRI, DoRothEA, ExTRI, GEREDB, GOA, SIGNOR, TRRUST; PMID 14996726, 15459098, 15781639, 16730707, 17630961, 18025091, 18829543, 20348948 and 2 more
- CDKN2A (cyclin dependent kinase inhibitor 2A): CollecTRI, DoRothEA, DoRothEA-A, ExTRI, GEREDB, GOA, NTNU.Curated, SIGNOR, TFactS, TRRUST; PMID 11062467, 15300007, 15781639, 16730707, 17630961, 18762810, 19216023, 20348948 and 2 more
